Ortholog: amylosucrase
KEGG ortholog K05341
Symbol: ams
EC: 2.4.1.4

Reactions catalysed:
Sucrose + Amylose <=> D-Fructose + Amylose (R01823)

Pathways:
Starch and sucrose metabolism (map00500)
Metabolic pathways (map01100)

Functional classification:
Enzymes > 2. Transferases > 2.4  Glycosyltransferases > 2.4.1  Hexosyltransferases > 2.4.1.4  amylosucrase

Cross-references:
COG: COG0366
GO: 0047669
CAZy: GH13
